Dual Effect of Tryptamine on Prostate Cancer Cell Growth Regulation: A Pilot Study
Dual Effect of Tryptamine on Prostate Cancer Cell Growth Regulation: A Pilot Study. Zhuangzhuang Li, et al. Int J Mol Sci. 2022 Oct;23(19):11087. PMC9569450, F1

Tryptophan metabolism pathway. Key enzymes: IDO: indoleamine 2,3-dioxygenase; TDO: tryptophan 2,3-dioxygenase; AFMID: arylformamidase; KAT: kynurenine aminotransferase; KYNU: kynureninase; KatG: catalase-peroxidase; KMO: kynurenine 3-monooxygenase; ACMSD: aminocarboxymuconate-semialdehyde decarboxylase; HAAO: 3-hydroxyanthranilate 3,4-dioxygenase; TPH: tryptophan 5-monooxygenase; T5H: tryptamine 5-hydroxylase; Tna: tryptophanase; AADC: aromatic L-amino acid decarboxylase.

Text mining of the figure suggests these Homo sapiens genes: ACMSD, AFMID, KMO, KYNU, HAAO
